Acetaminophen (part 7 of 20)
Mus musculus, Comparative Toxicogenomics Database, MeSH D000082

- PANX1 gene mutant form promotes the reaction [Acetaminophen results in decreased expression of DEPTOR mRNA] (PMID 29246445)
- PANX1 gene mutant form inhibits the reaction [Acetaminophen results in increased expression of DERL3 mRNA] (PMID 29246445)
- DFFA protein results in increased susceptibility to Acetaminophen (PMID 14725611)
- [Clofibrate co-treated with Acetaminophen] affects the expression of DGAT1 mRNA (PMID 17585979)
- PPARA affects the reaction [[Clofibrate co-treated with Acetaminophen] affects the expression of DGAT1 mRNA] (PMID 17585979)
- [Clofibrate co-treated with Acetaminophen] affects the expression of DHCR7 mRNA (PMID 17585979)
- PANX1 gene mutant form inhibits the reaction [Acetaminophen results in increased expression of DHCR7 mRNA] (PMID 29246445)
- PPARA affects the reaction [[Clofibrate co-treated with Acetaminophen] affects the expression of DHCR7 mRNA] (PMID 17585979)
- PANX1 gene mutant form inhibits the reaction [Acetaminophen results in decreased expression of DHDH mRNA] (PMID 29246445)
- PANX1 gene mutant form promotes the reaction [Acetaminophen results in decreased expression of DHRS3 mRNA] (PMID 29246445)
- [Clofibrate co-treated with Acetaminophen] affects the expression of DHRS4 mRNA (PMID 17585979)
- PPARA affects the reaction [[Clofibrate co-treated with Acetaminophen] affects the expression of DHRS4 mRNA] (PMID 17585979)
- [Clofibrate co-treated with Acetaminophen] affects the expression of DHRS7B mRNA (PMID 17585979)
- PPARA affects the reaction [[Clofibrate co-treated with Acetaminophen] affects the expression of DHRS7B mRNA] (PMID 17585979)
- PANX1 gene mutant form inhibits the reaction [Acetaminophen results in increased expression of DHRS9 mRNA] (PMID 29246445)
- Fomepizole inhibits the reaction [Acetaminophen affects the localization of DIABLO protein] (PMID 29739258)
- Metformin inhibits the reaction [Acetaminophen affects the localization of DIABLO protein] (PMID 27562556)
- MitoTEMPO inhibits the reaction [Acetaminophen affects the localization of DIABLO protein] (PMID 27002509)
- [NQO1 gene mutant form results in increased susceptibility to Acetaminophen] which results in increased expression of DIABLO protein (PMID 25224400)
- [Clofibrate co-treated with Acetaminophen] affects the expression of DIO1 mRNA (PMID 17585979)
- PANX1 gene mutant form inhibits the reaction [Acetaminophen results in decreased expression of DIO1 mRNA] (PMID 29246445)
- PPARA affects the reaction [[Clofibrate co-treated with Acetaminophen] affects the expression of DIO1 mRNA] (PMID 17585979)
- [Clofibrate co-treated with Acetaminophen] affects the expression of DKK1 mRNA (PMID 17585979)
- PPARA affects the reaction [[Clofibrate co-treated with Acetaminophen] affects the expression of DKK1 mRNA] (PMID 17585979)
- [Clofibrate co-treated with Acetaminophen] affects the expression of DLX4 mRNA (PMID 17585979)
- MAP3K5 protein affects the reaction [Acetaminophen results in increased expression of DLX4 mRNA] (PMID 18700144)
- PPARA affects the reaction [[Clofibrate co-treated with Acetaminophen] affects the expression of DLX4 mRNA] (PMID 17585979)
- [Clofibrate co-treated with Acetaminophen] affects the expression of DMGDH mRNA (PMID 17585979)
- PPARA affects the reaction [[Clofibrate co-treated with Acetaminophen] affects the expression of DMGDH mRNA] (PMID 17585979)
- MAP3K5 protein affects the reaction [Acetaminophen results in increased expression of DNAH5 mRNA] (PMID 18700144)
- [Clofibrate co-treated with Acetaminophen] affects the expression of DNAJA1 mRNA (PMID 17585979)
- PPARA affects the reaction [[Clofibrate co-treated with Acetaminophen] affects the expression of DNAJA1 mRNA] (PMID 17585979)
- PTGS2 protein affects the reaction [Acetaminophen results in increased expression of DNAJA1 mRNA] (PMID 11743745)
- [Clofibrate co-treated with Acetaminophen] affects the expression of DNAJB1 mRNA (PMID 17585979)
- O(2)-vinyl-1-(pyrrolidin-1-yl)diazen-1-ium-1,2-diolate inhibits the reaction [Acetaminophen results in increased expression of DNAJB1 mRNA] (PMID 12540782)
- PPARA affects the reaction [[Clofibrate co-treated with Acetaminophen] affects the expression of DNAJB1 mRNA] (PMID 17585979)
- PANX1 gene mutant form inhibits the reaction [Acetaminophen results in increased expression of DNAJB11 mRNA] (PMID 29246445)
- MAP3K5 protein affects the reaction [Acetaminophen results in increased expression of DNAJB4 mRNA] (PMID 18700144)
- [Clofibrate co-treated with Acetaminophen] affects the expression of DNAJB6 mRNA (PMID 17585979)
- PPARA affects the reaction [[Clofibrate co-treated with Acetaminophen] affects the expression of DNAJB6 mRNA] (PMID 17585979)
- [Clofibrate co-treated with Acetaminophen] affects the expression of DNAJB9 mRNA (PMID 17585979)
- MAP3K5 protein affects the reaction [Acetaminophen results in increased expression of DNAJB9 mRNA] (PMID 18700144)
- PPARA affects the reaction [[Clofibrate co-treated with Acetaminophen] affects the expression of DNAJB9 mRNA] (PMID 17585979)
- [Clofibrate co-treated with Acetaminophen] affects the expression of DNAJC1 mRNA (PMID 17585979)
- PPARA affects the reaction [[Clofibrate co-treated with Acetaminophen] affects the expression of DNAJC1 mRNA] (PMID 17585979)
- PANX1 gene mutant form inhibits the reaction [Acetaminophen results in increased expression of DNAJC10 mRNA] (PMID 29246445)
- PANX1 gene mutant form inhibits the reaction [Acetaminophen results in increased expression of DNAJC12 mRNA] (PMID 29246445)
- [Clofibrate co-treated with Acetaminophen] affects the expression of DNAJC15 mRNA (PMID 17585979)
- PPARA affects the reaction [[Clofibrate co-treated with Acetaminophen] affects the expression of DNAJC15 mRNA] (PMID 17585979)
- [Clofibrate co-treated with Acetaminophen] affects the expression of DNAJC3 mRNA (PMID 17585979)
- PPARA affects the reaction [[Clofibrate co-treated with Acetaminophen] affects the expression of DNAJC3 mRNA] (PMID 17585979)
- Acetaminophen results in increased expression of and results in increased cleavage of DNM1L protein (PMID 35713544)
- acetylleucyl-leucyl-norleucinal affects the reaction [Acetaminophen affects the phosphorylation of DNM1L protein] (PMID 35713544)
- acetylleucyl-leucyl-norleucinal inhibits the reaction [Acetaminophen results in increased expression of and results in increased cleavage of DNM1L protein] (PMID 35713544)
- calpeptin affects the reaction [Acetaminophen affects the phosphorylation of DNM1L protein] (PMID 35713544)
- calpeptin inhibits the reaction [Acetaminophen results in increased expression of and results in increased cleavage of DNM1L protein] (PMID 35713544)
- [Clofibrate co-treated with Acetaminophen] affects the expression of DNTTIP2 mRNA (PMID 17585979)
- PPARA affects the reaction [[Clofibrate co-treated with Acetaminophen] affects the expression of DNTTIP2 mRNA] (PMID 17585979)
- MAP3K5 protein affects the reaction [Acetaminophen results in increased expression of DPP6 mRNA] (PMID 18700144)
- PANX1 gene mutant form inhibits the reaction [Acetaminophen results in decreased expression of DPYD mRNA] (PMID 29246445)
- [Clofibrate co-treated with Acetaminophen] affects the expression of DRAM2 mRNA (PMID 17585979)
- PPARA affects the reaction [[Clofibrate co-treated with Acetaminophen] affects the expression of DRAM2 mRNA] (PMID 17585979)
- [Clofibrate co-treated with Acetaminophen] affects the expression of DSG2 mRNA (PMID 17585979)
- PPARA affects the reaction [[Clofibrate co-treated with Acetaminophen] affects the expression of DSG2 mRNA] (PMID 17585979)
- [Clofibrate co-treated with Acetaminophen] affects the expression of DTNB mRNA (PMID 17585979)
- PPARA affects the reaction [[Clofibrate co-treated with Acetaminophen] affects the expression of DTNB mRNA] (PMID 17585979)
- [Clofibrate co-treated with Acetaminophen] affects the expression of DTX2 mRNA (PMID 17585979)
- PPARA affects the reaction [[Clofibrate co-treated with Acetaminophen] affects the expression of DTX2 mRNA] (PMID 17585979)
- [Clofibrate co-treated with Acetaminophen] affects the expression of DUSP1 mRNA (PMID 17585979)
- DUSP1 protein affects the susceptibility to Acetaminophen (PMID 22623522)
- [DUSP1 protein affects the susceptibility to Acetaminophen] which affects the activity of GPT protein (PMID 22623522)
- PANX1 gene mutant form promotes the reaction [Acetaminophen results in increased expression of DUSP1 mRNA] (PMID 29246445)
- PPARA affects the reaction [[Clofibrate co-treated with Acetaminophen] affects the expression of DUSP1 mRNA] (PMID 17585979)
- [Clofibrate co-treated with Acetaminophen] affects the expression of DUSP16 mRNA (PMID 17585979)
- PPARA affects the reaction [[Clofibrate co-treated with Acetaminophen] affects the expression of DUSP16 mRNA] (PMID 17585979)
- PANX1 gene mutant form promotes the reaction [Acetaminophen results in increased expression of DUSP5 mRNA] (PMID 29246445)
- [Clofibrate co-treated with Acetaminophen] affects the expression of DUSP6 mRNA (PMID 17585979)
- PANX1 gene mutant form promotes the reaction [Acetaminophen results in increased expression of DUSP6 mRNA] (PMID 29246445)
- PPARA affects the reaction [[Clofibrate co-treated with Acetaminophen] affects the expression of DUSP6 mRNA] (PMID 17585979)
- [Clofibrate co-treated with Acetaminophen] affects the expression of DUSP8 mRNA (PMID 17585979)
- PPARA affects the reaction [[Clofibrate co-treated with Acetaminophen] affects the expression of DUSP8 mRNA] (PMID 17585979)
- [Clofibrate co-treated with Acetaminophen] affects the expression of DYNLRB1 mRNA (PMID 17585979)
- PPARA affects the reaction [[Clofibrate co-treated with Acetaminophen] affects the expression of DYNLRB1 mRNA] (PMID 17585979)
- [Clofibrate co-treated with Acetaminophen] affects the expression of EAR3 mRNA (PMID 17585979)
- PPARA affects the reaction [[Clofibrate co-treated with Acetaminophen] affects the expression of EAR3 mRNA] (PMID 17585979)
- [Clofibrate co-treated with Acetaminophen] affects the expression of EBNA1BP2 mRNA (PMID 17585979)
- PPARA affects the reaction [[Clofibrate co-treated with Acetaminophen] affects the expression of EBNA1BP2 mRNA] (PMID 17585979)
- [Clofibrate co-treated with Acetaminophen] affects the expression of ECH1 mRNA (PMID 17585979)
- PPARA affects the reaction [[Clofibrate co-treated with Acetaminophen] affects the expression of ECH1 mRNA] (PMID 17585979)
- [Clofibrate co-treated with Acetaminophen] affects the expression of ECI1 mRNA (PMID 17585979)
- PANX1 gene mutant form inhibits the reaction [Acetaminophen results in decreased expression of ECI1 mRNA] (PMID 29246445)
- PPARA affects the reaction [[Clofibrate co-treated with Acetaminophen] affects the expression of ECI1 mRNA] (PMID 17585979)
- [Clofibrate co-treated with Acetaminophen] affects the expression of ECI2 mRNA (PMID 17585979)
- PPARA affects the reaction [[Clofibrate co-treated with Acetaminophen] affects the expression of ECI2 mRNA] (PMID 17585979)
- MAP3K5 protein affects the reaction [Acetaminophen results in increased expression of EEA1 mRNA] (PMID 18700144)
- [Clofibrate co-treated with Acetaminophen] affects the expression of EEF1A1-PS1 mRNA (PMID 17585979)
- PPARA affects the reaction [[Clofibrate co-treated with Acetaminophen] affects the expression of EEF1A1-PS1 mRNA] (PMID 17585979)
- [Clofibrate co-treated with Acetaminophen] affects the expression of EEF2 mRNA (PMID 17585979)
- PPARA affects the reaction [[Clofibrate co-treated with Acetaminophen] affects the expression of EEF2 mRNA] (PMID 17585979)
- [Clofibrate co-treated with Acetaminophen] affects the expression of EFHD2 mRNA (PMID 17585979)
- PPARA affects the reaction [[Clofibrate co-treated with Acetaminophen] affects the expression of EFHD2 mRNA] (PMID 17585979)
- [Clofibrate co-treated with Acetaminophen] affects the expression of EFNA1 mRNA (PMID 17585979)
- PPARA affects the reaction [[Clofibrate co-treated with Acetaminophen] affects the expression of EFNA1 mRNA] (PMID 17585979)
- [Acetaminophen results in decreased abundance of Glutathione] which results in increased phosphorylation of and results in increased activity of EGFR protein (PMID 28123000)
- Acetaminophen results in increased phosphorylation of and results in increased activity of EGFR protein (PMID 28123000)
- Acetylcysteine inhibits the reaction [Acetaminophen results in increased phosphorylation of and results in increased activity of EGFR protein] (PMID 28123000)
- Canertinib inhibits the reaction [Acetaminophen affects the localization of EGFR protein] (PMID 28123000)
- Canertinib inhibits the reaction [Acetaminophen results in increased phosphorylation of and results in increased activity of EGFR protein] (PMID 28123000)
- [Clofibrate co-treated with Acetaminophen] affects the expression of EGFR mRNA (PMID 17585979)
- PPARA affects the reaction [[Clofibrate co-treated with Acetaminophen] affects the expression of EGFR mRNA] (PMID 17585979)
- [Clofibrate co-treated with Acetaminophen] affects the expression of EGR1 mRNA (PMID 17585979)
- EGR1 protein affects the reaction [Acetaminophen results in increased activity of GPT protein] (PMID 28286204)
- EGR1 protein affects the reaction [Acetaminophen results in increased expression of TGFB1 mRNA] (PMID 28286204)
- EGR1 protein affects the reaction [Acetaminophen results in increased expression of TIMP1 mRNA] (PMID 28286204)
- EGR1 protein affects the reaction [Acetaminophen results in increased phosphorylation of MAPK1 protein] (PMID 28286204)
- EGR1 protein affects the reaction [Acetaminophen results in increased phosphorylation of MAPK3 protein] (PMID 28286204)
- EGR1 protein affects the susceptibility to Acetaminophen (PMID 28286204)
- O(2)-vinyl-1-(pyrrolidin-1-yl)diazen-1-ium-1,2-diolate inhibits the reaction [Acetaminophen results in increased expression of EGR1 mRNA] (PMID 12540782)
- PPARA affects the reaction [[Clofibrate co-treated with Acetaminophen] affects the expression of EGR1 mRNA] (PMID 17585979)
- [Clofibrate co-treated with Acetaminophen] affects the expression of EGR2 mRNA (PMID 17585979)
- PPARA affects the reaction [[Clofibrate co-treated with Acetaminophen] affects the expression of EGR2 mRNA] (PMID 17585979)
- [Clofibrate co-treated with Acetaminophen] affects the expression of EHHADH mRNA (PMID 17585979)
- PANX1 gene mutant form inhibits the reaction [Acetaminophen results in decreased expression of EHHADH mRNA] (PMID 29246445)
- PPARA affects the reaction [[Clofibrate co-treated with Acetaminophen] affects the expression of EHHADH mRNA] (PMID 17585979)
- [Clofibrate co-treated with Acetaminophen] affects the expression of EI24 mRNA (PMID 17585979)
- PPARA affects the reaction [[Clofibrate co-treated with Acetaminophen] affects the expression of EI24 mRNA] (PMID 17585979)
- [Clofibrate co-treated with Acetaminophen] affects the expression of EIF2B5 mRNA (PMID 17585979)
- PPARA affects the reaction [[Clofibrate co-treated with Acetaminophen] affects the expression of EIF2B5 mRNA] (PMID 17585979)
- Guanabenz inhibits the reaction [Acetaminophen results in decreased phosphorylation of EIF2S1 protein] (PMID 31524377)
- [Clofibrate co-treated with Acetaminophen] affects the expression of EIF4EBP1 mRNA (PMID 17585979)
- PPARA affects the reaction [[Clofibrate co-treated with Acetaminophen] affects the expression of EIF4EBP1 mRNA] (PMID 17585979)
- [Clofibrate co-treated with Acetaminophen] affects the expression of EIF5B mRNA (PMID 17585979)
- PPARA affects the reaction [[Clofibrate co-treated with Acetaminophen] affects the expression of EIF5B mRNA] (PMID 17585979)
- [Clofibrate co-treated with Acetaminophen] affects the expression of ELF1 mRNA (PMID 17585979)
- PPARA affects the reaction [[Clofibrate co-treated with Acetaminophen] affects the expression of ELF1 mRNA] (PMID 17585979)
- [Clofibrate co-treated with Acetaminophen] affects the expression of ELOVL2 mRNA (PMID 17585979)
- PPARA affects the reaction [[Clofibrate co-treated with Acetaminophen] affects the expression of ELOVL2 mRNA] (PMID 17585979)
- [Clofibrate co-treated with Acetaminophen] affects the expression of ELOVL3 mRNA (PMID 17585979)
- magnolin inhibits the reaction [Acetaminophen results in decreased expression of ELOVL3 mRNA] (PMID 39952301)
- PANX1 gene mutant form inhibits the reaction [Acetaminophen results in decreased expression of ELOVL3 mRNA] (PMID 29246445)
- PPARA affects the reaction [[Clofibrate co-treated with Acetaminophen] affects the expression of ELOVL3 mRNA] (PMID 17585979)
- YAP1 gene mutant form promotes the reaction [Acetaminophen results in increased expression of ELOVL3 mRNA] (PMID 34546377)
- PANX1 gene mutant form inhibits the reaction [Acetaminophen results in increased expression of ELOVL7 mRNA] (PMID 29246445)
- [Clofibrate co-treated with Acetaminophen] affects the expression of EMC4 mRNA (PMID 17585979)
- PPARA affects the reaction [[Clofibrate co-treated with Acetaminophen] affects the expression of EMC4 mRNA] (PMID 17585979)
- Canertinib inhibits the reaction [Acetaminophen results in increased transport of ENDOG protein] (PMID 28123000)
- [MLKL gene mutant form results in increased susceptibility to Acetaminophen] which results in increased expression of and affects the localization of ENDOG protein (PMID 39985503)
- [NQO1 gene mutant form results in increased susceptibility to Acetaminophen] which results in increased expression of ENDOG protein (PMID 25224400)
- [Clofibrate co-treated with Acetaminophen] affects the expression of ENPEP mRNA (PMID 17585979)
- PPARA affects the reaction [[Clofibrate co-treated with Acetaminophen] affects the expression of ENPEP mRNA] (PMID 17585979)
- [Clofibrate co-treated with Acetaminophen] affects the expression of ENSA mRNA (PMID 17585979)
- PPARA affects the reaction [[Clofibrate co-treated with Acetaminophen] affects the expression of ENSA mRNA] (PMID 17585979)
- [Clofibrate co-treated with Acetaminophen] affects the expression of ENTPD5 mRNA (PMID 17585979)
- PPARA affects the reaction [[Clofibrate co-treated with Acetaminophen] affects the expression of ENTPD5 mRNA] (PMID 17585979)
- [Acetaminophen results in increased activity of and results in increased localization of NFE2L2 protein] which results in increased expression of EPHX1 mRNA (PMID 15122755)
- [Clofibrate co-treated with Acetaminophen] affects the expression of EPHX2 mRNA (PMID 17585979)
- PANX1 gene mutant form inhibits the reaction [Acetaminophen results in decreased expression of EPHX2 mRNA] (PMID 29246445)
- PPARA affects the reaction [[Clofibrate co-treated with Acetaminophen] affects the expression of EPHX2 mRNA] (PMID 17585979)
- [Clofibrate co-treated with Acetaminophen] affects the expression of EPOR mRNA (PMID 17585979)
- PPARA affects the reaction [[Clofibrate co-treated with Acetaminophen] affects the expression of EPOR mRNA] (PMID 17585979)
- PANX1 gene mutant form promotes the reaction [Acetaminophen results in decreased expression of ERBB3 mRNA] (PMID 29246445)
- YAP1 gene mutant form promotes the reaction [Acetaminophen results in increased expression of ERBB3 mRNA] (PMID 34546377)
- [Clofibrate co-treated with Acetaminophen] affects the expression of ERF mRNA (PMID 17585979)
- PPARA affects the reaction [[Clofibrate co-treated with Acetaminophen] affects the expression of ERF mRNA] (PMID 17585979)
- [Clofibrate co-treated with Acetaminophen] affects the expression of ERMP1 mRNA (PMID 17585979)
- PPARA affects the reaction [[Clofibrate co-treated with Acetaminophen] affects the expression of ERMP1 mRNA] (PMID 17585979)
- [Clofibrate co-treated with Acetaminophen] affects the expression of ERP44 mRNA (PMID 17585979)
- PPARA affects the reaction [[Clofibrate co-treated with Acetaminophen] affects the expression of ERP44 mRNA] (PMID 17585979)
- [Clofibrate co-treated with Acetaminophen] affects the expression of ERRFI1 mRNA (PMID 17585979)
- PPARA affects the reaction [[Clofibrate co-treated with Acetaminophen] affects the expression of ERRFI1 mRNA] (PMID 17585979)
- [Clofibrate co-treated with Acetaminophen] affects the expression of ETFB mRNA (PMID 17585979)
- PPARA affects the reaction [[Clofibrate co-treated with Acetaminophen] affects the expression of ETFB mRNA] (PMID 17585979)
- [Clofibrate co-treated with Acetaminophen] affects the expression of ETFDH mRNA (PMID 17585979)
- PPARA affects the reaction [[Clofibrate co-treated with Acetaminophen] affects the expression of ETFDH mRNA] (PMID 17585979)
- [Clofibrate co-treated with Acetaminophen] affects the expression of ETHE1 mRNA (PMID 17585979)
- PPARA affects the reaction [[Clofibrate co-treated with Acetaminophen] affects the expression of ETHE1 mRNA] (PMID 17585979)
- PANX1 gene mutant form inhibits the reaction [Acetaminophen results in decreased expression of ETNPPL mRNA] (PMID 29246445)
- [Clofibrate co-treated with Acetaminophen] affects the expression of ETS2 mRNA (PMID 17585979)
- PPARA affects the reaction [[Clofibrate co-treated with Acetaminophen] affects the expression of ETS2 mRNA] (PMID 17585979)
- [Clofibrate co-treated with Acetaminophen] affects the expression of EVI2A mRNA (PMID 17585979)
- PPARA affects the reaction [[Clofibrate co-treated with Acetaminophen] affects the expression of EVI2A mRNA] (PMID 17585979)
- [Clofibrate co-treated with Acetaminophen] affects the expression of F10 mRNA (PMID 17585979)
- PPARA affects the reaction [[Clofibrate co-treated with Acetaminophen] affects the expression of F10 mRNA] (PMID 17585979)
- PANX1 gene mutant form inhibits the reaction [Acetaminophen results in increased expression of F11 mRNA] (PMID 29246445)
- [Clofibrate co-treated with Acetaminophen] affects the expression of F13B mRNA (PMID 17585979)
- PANX1 gene mutant form inhibits the reaction [Acetaminophen results in decreased expression of F13B mRNA] (PMID 29246445)
- PPARA affects the reaction [[Clofibrate co-treated with Acetaminophen] affects the expression of F13B mRNA] (PMID 17585979)
- F2R protein results in increased susceptibility to Acetaminophen (PMID 17654741)
- caffeic acid inhibits the reaction [Acetaminophen results in increased expression of F3 protein] (PMID 27720869)
- F3 protein results in increased susceptibility to Acetaminophen (PMID 17654741)
- [Clofibrate co-treated with Acetaminophen] affects the expression of F5 mRNA (PMID 17585979)
- PPARA affects the reaction [[Clofibrate co-treated with Acetaminophen] affects the expression of F5 mRNA] (PMID 17585979)
- [Clofibrate co-treated with Acetaminophen] affects the expression of F7 mRNA (PMID 17585979)
- PPARA affects the reaction [[Clofibrate co-treated with Acetaminophen] affects the expression of F7 mRNA] (PMID 17585979)
- [Acetaminophen co-treated with (3R)-((2,3-dihydro-5-methyl-3-((4-morpholinyl)methyl)pyrrolo-(1,2,3-de)-1,4-benzoxazin-6-yl)(1-naphthalenyl))methanone] results in decreased expression of FAAH mRNA (PMID 30165669)
- [Clofibrate co-treated with Acetaminophen] affects the expression of FABP1 mRNA (PMID 17585979)
- PPARA affects the reaction [[Clofibrate co-treated with Acetaminophen] affects the expression of FABP1 mRNA] (PMID 17585979)
- [Clofibrate co-treated with Acetaminophen] affects the expression of FABP5 mRNA (PMID 17585979)
- PPARA affects the reaction [[Clofibrate co-treated with Acetaminophen] affects the expression of FABP5 mRNA] (PMID 17585979)
- [Clofibrate co-treated with Acetaminophen] affects the expression of FABP7 mRNA (PMID 17585979)
- PPARA affects the reaction [[Clofibrate co-treated with Acetaminophen] affects the expression of FABP7 mRNA] (PMID 17585979)
- [Clofibrate co-treated with Acetaminophen] affects the expression of FABP9 mRNA (PMID 17585979)
- PPARA affects the reaction [[Clofibrate co-treated with Acetaminophen] affects the expression of FABP9 mRNA] (PMID 17585979)
- O(2)-vinyl-1-(pyrrolidin-1-yl)diazen-1-ium-1,2-diolate inhibits the reaction [Acetaminophen results in increased expression of FADD mRNA] (PMID 12540782)
- PANX1 gene mutant form inhibits the reaction [Acetaminophen results in increased expression of FADS3 mRNA] (PMID 29246445)
- [Clofibrate co-treated with Acetaminophen] affects the expression of FAH mRNA (PMID 17585979)
- PPARA affects the reaction [[Clofibrate co-treated with Acetaminophen] affects the expression of FAH mRNA] (PMID 17585979)
- [Clofibrate co-treated with Acetaminophen] affects the expression of FAM110A mRNA (PMID 17585979)
- PPARA affects the reaction [[Clofibrate co-treated with Acetaminophen] affects the expression of FAM110A mRNA] (PMID 17585979)
- FAS protein affects the reaction [Acetaminophen affects the chemical synthesis of Glutathione] (PMID 23628456)
- FAS protein affects the reaction [Acetaminophen results in increased expression of GCLC mRNA] (PMID 23628456)
- FAS protein affects the reaction [Acetaminophen results in increased expression of GCLC protein] (PMID 23628456)
- FAS protein affects the reaction [Acetaminophen results in increased expression of IL10 mRNA] (PMID 23628456)
- FAS protein affects the reaction [Acetaminophen results in increased expression of IL6 mRNA] (PMID 23628456)
- FAS protein affects the reaction [Acetaminophen results in increased expression of NOS2 mRNA] (PMID 23628456)
- FAS protein affects the reaction [Acetaminophen results in increased expression of NOS2 protein] (PMID 23628456)
- FAS protein affects the susceptibility to Acetaminophen (PMID 23628456)
- FAS protein results in increased susceptibility to Acetaminophen (PMID 15578514)
- IFNG protein promotes the reaction [Acetaminophen results in increased expression of FAS mRNA] (PMID 12153990)
- FASL protein results in increased susceptibility to Acetaminophen (PMID 15578514)
- KLRB1C protein promotes the reaction [Acetaminophen results in increased expression of FASL mRNA] (PMID 15578514)
- manumycin inhibits the reaction [Acetaminophen results in increased expression of FASL mRNA] (PMID 19739265)
- Methionine inhibits the reaction [Acetaminophen results in increased expression of FASL mRNA] (PMID 19739265)
- O(2)-vinyl-1-(pyrrolidin-1-yl)diazen-1-ium-1,2-diolate inhibits the reaction [Acetaminophen results in increased expression of FASL mRNA] (PMID 12540782)
- O(2)-vinyl-1-(pyrrolidin-1-yl)diazen-1-ium-1,2-diolate inhibits the reaction [Acetaminophen results in increased expression of FASL protein] (PMID 12540782)
- PANX1 gene mutant form inhibits the reaction [Acetaminophen results in decreased expression of FBP1 mRNA] (PMID 29246445)
- PANX1 gene mutant form promotes the reaction [Acetaminophen results in decreased expression of FBXO21 mRNA] (PMID 29246445)
- [Clofibrate co-treated with Acetaminophen] affects the expression of FCNA mRNA (PMID 17585979)
- PPARA affects the reaction [[Clofibrate co-treated with Acetaminophen] affects the expression of FCNA mRNA] (PMID 17585979)
- PANX1 gene mutant form inhibits the reaction [Acetaminophen results in increased expression of FDFT1 mRNA] (PMID 29246445)
- [Clofibrate co-treated with Acetaminophen] affects the expression of FDPS mRNA (PMID 17585979)
- PANX1 gene mutant form inhibits the reaction [Acetaminophen results in increased expression of FDPS mRNA] (PMID 29246445)
- PPARA affects the reaction [[Clofibrate co-treated with Acetaminophen] affects the expression of FDPS mRNA] (PMID 17585979)
- [Clofibrate co-treated with Acetaminophen] affects the expression of FDX1 mRNA (PMID 17585979)
- PPARA affects the reaction [[Clofibrate co-treated with Acetaminophen] affects the expression of FDX1 mRNA] (PMID 17585979)
- saikosaponin D inhibits the reaction [Acetaminophen results in increased expression of FGA mRNA] (PMID 25265579)
- saikosaponin D inhibits the reaction [Acetaminophen results in increased expression of FGB mRNA] (PMID 25265579)
- FLT1 protein affects the reaction [Acetaminophen results in increased expression of FGF2 mRNA] (PMID 21135413)
- Acetaminophen promotes the reaction [Dexamethasone results in increased expression of FGF21 mRNA] (PMID 28088388)
- Dexamethasone promotes the reaction [Acetaminophen results in increased expression of FGF21 mRNA] (PMID 28088388)
- FGF21 protein affects the reaction [Dexamethasone inhibits the reaction [Acetaminophen results in increased expression of GPT protein]] (PMID 28088388)
- [Clofibrate co-treated with Acetaminophen] affects the expression of FGFR2 mRNA (PMID 17585979)
- PPARA affects the reaction [[Clofibrate co-treated with Acetaminophen] affects the expression of FGFR2 mRNA] (PMID 17585979)
- [Clofibrate co-treated with Acetaminophen] affects the expression of FGFR4 mRNA (PMID 17585979)
- PPARA affects the reaction [[Clofibrate co-treated with Acetaminophen] affects the expression of FGFR4 mRNA] (PMID 17585979)
- saikosaponin D inhibits the reaction [Acetaminophen results in increased expression of FGG mRNA] (PMID 25265579)
- PANX1 gene mutant form inhibits the reaction [Acetaminophen results in increased expression of FGL1 mRNA] (PMID 29246445)
- [Clofibrate co-treated with Acetaminophen] affects the expression of FH1 mRNA (PMID 17585979)
- PPARA affects the reaction [[Clofibrate co-treated with Acetaminophen] affects the expression of FH1 mRNA] (PMID 17585979)
- [Clofibrate co-treated with Acetaminophen] affects the expression of FKBP10 mRNA (PMID 17585979)
- PPARA affects the reaction [[Clofibrate co-treated with Acetaminophen] affects the expression of FKBP10 mRNA] (PMID 17585979)
- [Clofibrate co-treated with Acetaminophen] affects the expression of FKBP11 mRNA (PMID 17585979)
- PANX1 gene mutant form inhibits the reaction [Acetaminophen results in increased expression of FKBP11 mRNA] (PMID 29246445)
- PPARA affects the reaction [[Clofibrate co-treated with Acetaminophen] affects the expression of FKBP11 mRNA] (PMID 17585979)
- [Clofibrate co-treated with Acetaminophen] affects the expression of FKBP4 mRNA (PMID 17585979)
